Reaction: 16-methyl-hexa-decanoyl-ACP (MNXM1091633) + NADP(+) (MNXM5) = 16-methyl-trans-hexa-dec-2-enoyl-ACP (MNXM1091635) + NADPH (MNXM738702)
Not balanced or not checked.
Compounds:
- 16-methyl-hexa-decanoyl-ACP (MNXM1091633; biggM:16mhdACP)
- NADP(+) (MNXM5; chebi:58349), C21H25N7O17P3, charge -3, SMILES NC(=O)C1=CC=C[N+]([C@@H]2O[C@H](COP(=O)([O-])OP(=O)([O-])OC[C@H]3O[C@@H](N4C=NC5=C4N=CN=C5N)[C@H](OP(=O)([O-])[O-])[C@@H]3O)[C@@H](O)[C@H]2O)=C1
- 16-methyl-trans-hexa-dec-2-enoyl-ACP (MNXM1091635; biggM:16mthdeACP)
- NADPH (MNXM738702; chebi:57783), C21H26N7O17P3, charge -4, SMILES NC(=O)C1=CN([C@@H]2O[C@H](COP(=O)([O-])OP(=O)([O-])OC[C@H]3O[C@@H](N4C=NC5=C4N=CN=C5N)[C@H](OP(=O)([O-])[O-])[C@@H]3O)[C@@H](O)[C@H]2O)C=CC1

The same reaction in each source database:
- BiGG: Nicotinamide adenine dinucleotide phosphate + 16-methyl-hexa-decanoyl-ACP = H+ + Nicotinamide adenine dinucleotide phosphate - reduced + 16-methyl-trans-hexa-dec-2-enoyl-ACP

Names: 16-methyl-trans-hexa-dec-2-enoyl-ACP NAD

Source identifiers: BiGG 16MTHEAO
MetaNetX MNXR153826
